EC 3.8.1.5: haloalkane dehalogenase (BRENDA) (part 5 of 9)
Reaction: 1-Haloalkane + H2O = a primary alcohol + halide

Protein in Corynebacterium sp.: studied in [Yokota 1987, Damborsky 1997]; isolated from contaminated sites in Africa, growth on 1,2-dichloroethane as sole carbon source [Olaniran 2004]; gene dhaA [Nagata 2015]
Reaction and mechanism in Corynebacterium sp.: 1-haloalkane + H2O = a primary alcohol + halide (distinction of 3 different substrate classes for haloalkane dehalogenases after profound statistical reaction rate analysis) [Damborsky 1997]
Substrates and products in Corynebacterium sp.: 1,2-dibromoethane + H2O -> 2-bromoethanol + bromide (42% of the activity with 4-chlorobutanol) [Yokota 1987]; 1,2-dichlorobutane + H2O -> ? (7.8% of the activity with 4-chlorobutanol) [Yokota 1987]; 1,3-dichlorobutane + H2O -> ? (12% of the activity with 4-chlorobutanol) [Yokota 1987]; 1,3-dichloropropane + H2O -> ? (21% of the activity with 4-chlorobutanol) [Yokota 1987]; 1,4-dichlorobutane + H2O -> ? (27% of the activity with 4-chlorobutanol) [Yokota 1987]; 1,5-dichloropentane + H2O -> ? (20% of the activity with 4-chlorobutanol) [Yokota 1987]; 1,6-dichlorohexane + H2O -> ? (32% of the activity with 4-chlorobutanol) [Yokota 1987]; 1,7-dichloroheptane + H2O -> ? (20% of the activity with 4-chlorobutanol) [Yokota 1987]; 1,8-dichlorooctane + H2O -> ? (32% of the activity with 4-chlorobutanol) [Yokota 1987]; 1,9-dichlorononane + H2O -> ? (14% of the activity with 4-chlorobutanol) [Yokota 1987]; 1-bromobutane + H2O -> butanol + bromide (25% of the activity with 4-chlorobutanol) [Yokota 1987]; 1-chloro-2-methylpropane + H2O -> 2-methylpropanol + chloride (20% of the activity with 4-chlorobutanol) [Yokota 1987]; 1-chloro-4-methylbutane + H2O -> pentanol + chloride (42% of the activity with 4-chlorobutanol) [Yokota 1987]; 1-chlorobutane + H2O -> butanol + chloride (22% of the activity with 4-chlorobutanol) [Yokota 1987]; 1-chloroheptane + H2O -> heptanol + chloride (22% of the activity with 4-chlorobutanol) [Yokota 1987]; 1-chlorohexane + H2O -> hexanol + chloride (15% of the activity with 4-chlorobutanol) [Yokota 1987]; 1-chlorononane + H2O -> nonanol + chloride (13% of the activity with 4-chlorobutanol) [Yokota 1987]; 1-chlorooctane + H2O -> octanol + chloride (18% of the activity with 4-chlorobutanol) [Yokota 1987]; 1-chloropentane + H2O -> pentanol + chloride (20% of the activity with 4-chlorobutanol) [Yokota 1987]; 1-chloropropane + H2O -> propanol + chloride (5% of the activity with 4-chlorobutanol) [Yokota 1987]; 1-iodobutane + H2O -> butanol + iodide (12% of the activity with 4-chlorobutanol) [Yokota 1987]; 4-chlorobutanol + H2O -> butane-1,4-diol + chloride (highest activity) [Yokota 1987]; bromoethane + H2O -> ethanol + bromide (32% of the activity with 4-chlorobutanol) [Yokota 1987]; haloalkane + H2O -> alcohol + halide [Yokota 1987, Damborsky 1997]; 1-chlorobutane + H2O -> butanol + chloride [Damborsky 1997]; 1,1,2-trichloroethane + H2O -> ? + chloride [Olaniran 2004]; 1,2-dichloroethane + H2O -> 2-chloroethanol + chloride [Olaniran 2004]
Substrates and products in Corynebacterium sp.: dichloromethane + H2O -> ? + chloride [Olaniran 2004]; monochloroacetic acid + H2O -> glycolate + chloride [Olaniran 2004]; tetrachloromethane + H2O -> ? + chloride [Olaniran 2004]; trichloroacetic acid + H2O -> ? + chloride [Olaniran 2004]; trichloromethane + H2O -> ? + chloride [Olaniran 2004]
KM in Corynebacterium sp.: 0.18 mM for 1-Chlorobutane [Yokota 1987]
Specific activity in Corynebacterium sp.: broad statistical overview over reaction rates of several substrates [Damborsky 1997]; 40 µmol/min/mg (substrate trichloroacetic acid, 35°C, pH 7.5, activity of crude extract) [Olaniran 2004]; 70 µmol/min/mg (substrate trichloroethane, 35°C, pH 9.0, activity of crude extract) [Olaniran 2004]; 71 µmol/min/mg (substrate monochloroacetic acid, 35°C, pH 7.5, activity of crude extract) [Olaniran 2004]; 81 µmol/min/mg (substrate tetrachloromethane, 35°C, pH 9.0, activity of crude extract) [Olaniran 2004]; 106 µmol/min/mg (substrate dichloromethane, 35°C, pH 9.0, activity of crude extract) [Olaniran 2004]; 106 µmol/min/mg (substrate trichloromethane, 35°C, pH 9.0, activity of crude extract) [Olaniran 2004]; 117 µmol/min/mg (substrate trichloroethane, 35°C, pH 7.5, activity of crude extract) [Olaniran 2004]; 141 µmol/min/mg (substrate tetrachloromethane, 35°C, pH 7.5, activity of crude extract) [Olaniran 2004]; 153 µmol/min/mg (substrate 1,2-dichloroethane, 35°C, pH 9.0, activity of crude extract) [Olaniran 2004]; 153 µmol/min/mg (substrate dichloromethane, 35°C, pH 7.5, activity of crude extract) [Olaniran 2004]; 176 µmol/min/mg (substrate trichloromethane, 35°C, pH 7.5, activity of crude extract) [Olaniran 2004]; 200 µmol/min/mg (substrate trichloroacetic acid, 35°C, pH 9.0, activity of crude extract) [Olaniran 2004]; 223 µmol/min/mg (substrate 1,2-dichloroethane, 35°C, pH 7.5, activity of crude extract) [Olaniran 2004]; 282 µmol/min/mg (substrate monochloroacetic acid, 35°C, pH 9.0, activity of crude extract) [Olaniran 2004]
Function in Corynebacterium sp.: evolution (the enzyme belongs to the alpha/beta-hydrolase superfamily, subgroup II of HLDs) [Nagata 2015]
Subunits in Corynebacterium sp.: monomer (1 * 36000, SDS-PAGE) [Yokota 1987]
Molecular weight in Corynebacterium sp.: 33000 Da (gel filtration) [Yokota 1987]; 36000 Da (1 * 36000, SDS-PAGE) [Yokota 1987]
pH optimum in Corynebacterium sp.: 9.4 [Yokota 1987]
Temperature optimum in Corynebacterium sp.: 30-35 °C [Yokota 1987]
pH stability in Corynebacterium sp.: 7.5-8.5 (stable for 24 h at 4°C) [Yokota 1987]
Thermal stability in Corynebacterium sp.: 4-30 °C (stable for 1 h) [Yokota 1987]; 40 °C (after 1 h 40% loss of activity) [Yokota 1987]; 50 °C (after 1 h 88% loss of activity) [Yokota 1987]
Cloning in Corynebacterium sp.: phylogenetic analysis and tree [Nagata 2015]
Purification in Corynebacterium sp.: strain m15-3 [Yokota 1987]
Names used in Corynebacterium sp.: DhaA [Nagata 2015]; HLD [Nagata 2015]

Protein in uncultured bacterium: studied in [Kotik 2017]
Substrates and products in uncultured bacterium: (1-bromomethyl)cyclohexane + H2O -> ? (2.5% of the activity compared to 1,3-dibromopropane, enzyme form eHLD-B) [Kotik 2017]; (1-bromomethyl)cyclohexane + H2O -> ? (less than 1% of the activity compared to 1,2-dibromoethane, enzyme form eHLD-C) [Kotik 2017]; 1,2,3-tribromopropane + H2O -> 2,3-dibromo-1-propanol + bromide (about 50% of the activity compared to 1,2-dibromoethane, enzyme form eHLD-C) [Kotik 2017]; 1,2-dibromo-3-chloropropane + H2O -> 2-bromo-3-chloro-1-propanol + bromide (about 40% of the activity compared to 1,2-dibromoethane, enzyme form eHLD-C) [Kotik 2017]; 1,2-dibromo-3-chloropropane + H2O -> 2-bromo-3-chloro-1-propanol + bromide (about 5% of the activity compared to 1,3-dibromopropane, enzyme form eHLD-B) [Kotik 2017]; 1,2-dibromoethane + H2O -> 2-bromo-1-ethanol + bromide (about 25% of the activity compared to 1,3-dibromopropane, enzyme form eHLD-B) [Kotik 2017]; 1,2-dibromoethane + H2O -> 2-bromo-1-ethanol + bromide (the highest specific activity of enzyme form eHLD-C is determined for 1,2-dibromoethane and 1-bromo-2-chloroethane) [Kotik 2017]; 1,2-dibromopropane + H2O -> 2-bromo-1-propanol + bromide (about 65% of the activity compared to 1,2-dibromoethane, enzyme form eHLD-C) [Kotik 2017]; 1,2-dichloroethane + H2O -> 2-chloro-1-ethanol + chloride (less than 1% of the activity compared to 1,2-dibromoethane, enzyme form eHLD-C) [Kotik 2017]; 1,2-dichloropropane + H2O -> 2-chloro-1-propanol + chloride (less than 1% of the activity compared to 1,2-dibromoethane, enzyme form eHLD-C) [Kotik 2017]; 1,3-dibromopropane + H2O -> 3-bromo-1-propanol + bromide (about 40% of the activity compared to 1,2-dibromoethane, enzyme form eHLD-C) [Kotik 2017]; 1,3-dibromopropane + H2O -> 3-bromo-1-propanol + bromide (the highest specific activity of enzyme form eHLD-B is determined for 1,3-dibromopropane and 1-bromo-3-chloropropane) [Kotik 2017]; 1,3-dichloropropane + H2O -> 3-chloro-1-propanol + chloride (about 10% of the activity compared to 1,2-dibromoethane, enzyme form eHLD-C) [Kotik 2017]; 1,3-diiodopropane + H2O -> 3-iodo-1-propanol + iodide (4% of the activity compared to 1,2-dibromoethane, enzyme form eHLD-C) [Kotik 2017]; 1,3-diiodopropane + H2O -> 3-iodo-1-propanol + iodide (about 35% of the activity compared to 1,3-dibromopropane, enzyme form eHLD-B) [Kotik 2017]; 1,5-dichloropentane + H2O -> 5-chloro-1-pentanol + chloride (3% of the activity compared to 1,2-dibromoethane, enzyme form eHLD-C) [Kotik 2017]
Substrates and products in uncultured bacterium: 1,5-dichloropentane + H2O -> 5-chloro-1-pentanol + chloride (about 45% of the activity compared to 1,3-dibromopropane, enzyme form eHLD-B) [Kotik 2017]; 1-bromo-2-chloroethane + H2O -> 2-chloro-1-ethanol + bromide (about 10% of the activity compared to 1,3-dibromopropane, enzyme form eHLD-B) [Kotik 2017]; 1-bromo-2-chloroethane + H2O -> 2-chloro-1-ethanol + bromide (about 85% of the activity compared to 1,2-dibromoethane, enzyme form eHLD-C) [Kotik 2017]; 1-bromo-3-chloropropane + H2O -> 3-chloro-1-propanol + bromide (about 75% of the activity compared to 1,2-dibromoethane, enzyme form eHLD-C) [Kotik 2017]; 1-bromo-3-chloropropane + H2O -> 3-chloro-1-propanol + bromide (about 80% of the activity compared to 1,3-dibromopropane, enzyme form eHLD-B) [Kotik 2017]; 1-bromobutane + H2O -> 1-butanol + bromide (about 35% of the activity compared to 1,2-dibromoethane, enzyme form eHLD-C) [Kotik 2017]; 1-bromobutane + H2O -> 1-butanol + bromide (about 60% of the activity compared to 1,3-dibromopropane, enzyme form eHLD-B) [Kotik 2017]; 1-bromohexane + H2O -> 1-hexanol + bromide (4% of the activity compared to 1,2-dibromoethane, enzyme form eHLD-C) [Kotik 2017]; 1-bromohexane + H2O -> 1-hexanol + bromide (about 20% of the activity compared to 1,3-dibromopropane, enzyme form eHLD-B) [Kotik 2017]; 1-chlorobutane + H2O -> 1-butanol + chloride (less than 1% of the activity compared to 1,2-dibromoethane, enzyme form eHLD-C) [Kotik 2017]; 1-chlorohexane + H2O -> 1-hexanol + chloride (about 20% of the activity compared to 1,3-dibromopropane, enzyme form eHLD-B) [Kotik 2017]; 1-chlorohexane + H2O -> 1-hexanol + chloride (less than 1% of the activity compared to 1,2-dibromoethane, enzyme form eHLD-C) [Kotik 2017]; 1-iodobutane + H2O -> 1-butanol + iodide (4% of the activity compared to 1,2-dibromoethane, enzyme form eHLD-C) [Kotik 2017]; 1-iodobutane + H2O -> 1-butanol + iodide (about 25% of the activity compared to 1,3-dibromopropane, enzyme form eHLD-B) [Kotik 2017]; 1-iodohexane + H2O -> 1-hexanol + iodide (2.5% of the activity compared to 1,3-dibromopropane, enzyme form eHLD-B) [Kotik 2017]; 1-iodohexane + H2O -> 1-hexanol + iodide (less than 1% of the activity compared to 1,2-dibromoethane, enzyme form eHLD-C) [Kotik 2017]; 1-iodopropane + H2O -> 1-propanol + iodide (5% of the activity compared to 1,2-dibromoethane, enzyme form eHLD-C) [Kotik 2017]; 1-iodopropane + H2O -> 1-propanol + iodide (about 15% of the activity compared to 1,3-dibromopropane, enzyme form eHLD-B) [Kotik 2017]
Substrates and products in uncultured bacterium: 2,3-dichloropropene + H2O -> ? (about 15% of the activity compared to 1,2-dibromoethane, enzyme form eHLD-C) [Kotik 2017]; 2,3-dichloropropene + H2O -> ? (about 5% of the activity compared to 1,3-dibromopropane, enzyme form eHLD-B) [Kotik 2017]; 2-bromo-1-chloropropane + H2O -> 2-bromo-1-propanol + chloride (about 50% of the activity compared to 1,3-dibromopropane, enzyme form eHLD-B) [Kotik 2017]; 2-bromo-1-chloropropane + H2O -> 2-bromo-1-propanol + chloride (about 60% of the activity compared to 1,2-dibromoethane, enzyme form eHLD-C) [Kotik 2017]; 2-iodobutane + H2O -> 2-butanol + iodide (3% of the activity compared to 1,2-dibromoethane, enzyme form eHLD-C) [Kotik 2017]; 2-iodobutane + H2O -> 2-butanol + iodide (7.5% of the activity compared to 1,3-dibromopropane, enzyme form eHLD-B) [Kotik 2017]; 3-chloro-2-methylpropene + H2O -> ? (about 15% of the activity compared to 1,2-dibromoethane, enzyme form eHLD-C) [Kotik 2017]; 3-chloro-2-methylpropene + H2O -> ? (about 15% of the activity compared to 1,3-dibromopropane, enzyme form eHLD-B) [Kotik 2017]; 4-bromobutyronitrile + H2O -> 4-hydroxybutyronitrile + bromide (about 25% of the activity compared to 1,2-dibromoethane, enzyme form eHLD-C) [Kotik 2017]; 4-bromobutyronitrile + H2O -> 4-hydroxybutyronitrile + bromide (about 75% of the activity compared to 1,3-dibromopropane, enzyme form eHLD-B) [Kotik 2017]; bis(2-chloroethyl)ether + H2O -> ? (4% of the activity compared to 1,2-dibromoethane, enzyme form eHLD-C) [Kotik 2017]; bromocyclohexane + H2O -> cyclohexanol + bromide (4% of the activity compared to 1,2-dibromoethane, enzyme form eHLD-C) [Kotik 2017]; chlorocyclopentane + H2O -> cyclopentanol + chloride (about 10% of the activity compared to 1,2-dibromoethane, enzyme form eHLD-C) [Kotik 2017]
Specific activity in uncultured bacterium: 4.86 µmol/min/mg (substrate: 1,3-dibromopropane, enzyme form eHLD-B, pH and temperature not specified in the publication) [Kotik 2017]; 12.2 µmol/min/mg (substrate: 1,2-dibromoethane, enzyme form eHLD-C, pH and temperature not specified in the publication) [Kotik 2017]
Molecular weight in uncultured bacterium: 37400 Da (gel filtration, enzyme form eHLD-C) [Kotik 2017]; 37900 Da (gel filtration, enzyme form eHLD-B) [Kotik 2017]
pH optimum in uncultured bacterium: 5.5-8.9 (broad optimum with a plateau region of maximum activity) [Kotik 2017]; 8.5 (enzyme form eHLD-B) [Kotik 2017]
pH range in uncultured bacterium: 4.7-10 (pH 4.7: about % of maximal activity, pH 10.0: about % of maximal activity, enzyme form eHLD-C) [Kotik 2017]; 6-9.7 (pH 6.0: about % of maximal activity, pH 9.7: about % of maximal activity, enzyme form eHLD-B) [Kotik 2017]
Temperature optimum in uncultured bacterium: 25 °C (at pH 8.5, enzyme form eHLD-B) [Kotik 2017]; 55 °C (at pH 6.5, enzyme form eHLD-C) [Kotik 2017]
Thermal stability in uncultured bacterium: 34-35.1 °C (melting temperature, enzyme form eHLD-B) [Kotik 2017]; 55.5-58.7 °C (melting temperature, enzyme form eHLD-C) [Kotik 2017]
Cloning in uncultured bacterium: expression in Escherichia coli BL21 Star (DE3) cells [Kotik 2017]
Names used in uncultured bacterium: eHLD-B [Kotik 2017]; eHLD-C [Kotik 2017]

Protein in Sphingobium sp.: linB (A4PEU6) [Ito 2007, Nagata 2015, Okai 2013]
Natural substrates and products in Sphingobium sp.: 2,3,4,5,6-pentachlorocyclohexanol + H2O -> 2,3,5,6-tetrachlorocyclohexane-1,4-diol + chloride [Ito 2007]; beta-hexachlorocyclohexane + H2O -> 2,3,4,5,6-pentachlorocyclohexanol + chloride (two-step conversion of beta-HCH to TCDL) [Ito 2007]
Substrates and products in Sphingobium sp.: 2,3,4,5,6-pentachlorocyclohexanol + H2O -> 2,3,5,6-tetrachlorocyclohexane-1,4-diol + chloride [Okai 2013]; beta-hexachlorocyclohexane + H2O -> 2,3,4,5,6-pentachlorocyclohexanol + chloride [Okai 2013]
kcat/KM in Sphingobium sp.: 0.01 mM-1 s-1 for beta-hexachlorocyclohexane (pH 7.5, 30°C, recombinant mutant V112A) [Okai 2013]; 0.027 mM-1 s-1 for 2,3,4,5,6-pentachlorocyclohexanol (pH 7.5, 30°C, recombinant mutant V134I/H247A) [Okai 2013]; 0.07 mM-1 s-1 for beta-hexachlorocyclohexane (pH 7.5, 30°C, recombinant mutant T81A) [Okai 2013]; 0.08 mM-1 s-1 for beta-hexachlorocyclohexane (pH 7.5, 30°C, recombinant mutant T135A) [Okai 2013]; 0.08 mM-1 s-1 for 2,3,4,5,6-pentachlorocyclohexanol (pH 7.5, 30°C, recombinant mutant V134L) [Okai 2013]; 0.104 mM-1 s-1 for beta-hexachlorocyclohexane (pH 7.5, 30°C, recombinant mutant V134I/H247A) [Okai 2013]; 0.124 mM-1 s-1 for beta-hexachlorocyclohexane (pH 7.5, 30°C, recombinant mutant V134L) [Okai 2013]; 0.13 mM-1 s-1 for beta-hexachlorocyclohexane (pH 7.5, 30°C, recombinant mutant L138I) [Okai 2013]; 0.14 mM-1 s-1 for 2,3,4,5,6-pentachlorocyclohexanol (pH 7.5, 30°C, recombinant mutant I253M) [Okai 2013]; 0.19-0.205 mM-1 s-1 for beta-hexachlorocyclohexane (pH 7.5, 30°C, recombinant wild-type enzyme) [Okai 2013]; 0.21 mM-1 s-1 for beta-hexachlorocyclohexane (pH 7.5, 30°C, recombinant mutant H247A) [Okai 2013]; 0.21 mM-1 s-1 for beta-hexachlorocyclohexane (pH 7.5, 30°C, recombinant mutant I253M) [Okai 2013]; 0.22 mM-1 s-1 for 2,3,4,5,6-pentachlorocyclohexanol (pH 7.5, 30°C, recombinant mutant L138I) [Okai 2013]; 0.23 mM-1 s-1 for 2,3,4,5,6-pentachlorocyclohexanol (pH 7.5, 30°C, recombinant mutant V112A) [Okai 2013]; 0.24 mM-1 s-1 for 2,3,4,5,6-pentachlorocyclohexanol (pH 7.5, 30°C, recombinant mutant H247A) [Okai 2013]; 0.42 mM-1 s-1 for 2,3,4,5,6-pentachlorocyclohexanol (pH 7.5, 30°C, recombinant mutant T135A) [Okai 2013]; 0.72-1 mM-1 s-1 for 2,3,4,5,6-pentachlorocyclohexanol (pH 7.5, 30°C, recombinant wild-type enzyme) [Okai 2013]; 0.95 mM-1 s-1 for 2,3,4,5,6-pentachlorocyclohexanol (pH 7.5, 30°C, recombinant mutant T81A) [Okai 2013]
Specific activity in Sphingobium sp.: specific constant of LinB, mutant H247A, step HCH to PCHL, 0.210 mM-1 s-1 [Ito 2007]; specific constant of LinB, mutant H247A, step PCHL to TCDL, 0.240 mM-1 s-1 [Ito 2007]; specific constant of LinB, mutant V134I, step HCH to PCHL, 0.124 mM-1 s-1 [Ito 2007]; specific constant of LinB, mutant V134I, step PCHL to TCDL, 0.080 mM-1 s-1 [Ito 2007]; specific constant of LinB, mutant V134I/H247A, step HCH to PCHL, 0.104 mM-1 s-1 [Ito 2007]; specific constant of LinB, mutant V134I/H247A, step PCHL to TCDL, 0.027 mM-1 s-1 [Ito 2007]; specific constant of LinB, wild-type, step HCH to PCHL, 0.205 mM-1 s-1 [Ito 2007]; specific constant of LinB, wild-type, step PCHL to TCDL, 0.716 mM-1 s-1 [Ito 2007]
Function in Sphingobium sp.: evolution (the enzyme belongs to the alpha/beta-hydrolase superfamily, subgroup II of HLDs) [Nagata 2015]; evolution (the enzymes LinBUT and LinBMI, i.e. LinB from Sphingobium japonicum UT26 and Sphingobium sp. MI1205, respectively, catalyze the hydrolytic dechlorination of beta-hexachlorocyclohexane, mutational analysis and sequence comparisons, overview) [Okai 2013]; enzyme ligand docking and molecular dynamics simulations, structure comparisons of wild-type and mutant enzymes, effects of different residues located near the active site on the specificity constants, overview [Okai 2013]
Variants in Sphingobium sp.: H247A (mutant, constructed for quantitative evaluation of the differences between LinB of Sphingobium japonicum and LinB of Sphingobium sp.) [Ito 2007]; V134I (mutant, constructed for quantitative evaluation of the differences between LinB of Sphingobium japonicum and LinB of Sphingobium sp.) [Ito 2007]; V134I/H247A (mutant, constructed for quantitative evaluation of the differences between LinB of Sphingobium japonicum and LinB of Sphingobium sp.) [Ito 2007]; construction of LinB variants, that mimick the DmtA active site, shows higher activity toward beta- and delta-HCH than LinBMI. Mutant 4H7D/4H7E/4H7F/4H7H/4H7I/4H7J/4H7K are intermediates between LinBUT and LinBMI [Nagata 2015]; H247A (site-directed mutagenesis) [Okai 2013]; I253M (site-directed mutagenesis) [Okai 2013]; L138I (site-directed mutagenesis) [Okai 2013]; mutations are constructed corresponding to the residues in LinBUT from Sphingobium japonicum strain UT26 [Okai 2013]; T135A (site-directed mutagenesis) [Okai 2013]; T81A (site-directed mutagenesis) [Okai 2013]; V112A (site-directed mutagenesis) [Okai 2013]; V134I (site-directed mutagenesis) [Okai 2013]
pH optimum in Sphingobium sp.: 7.5 (enzymatic assay) [Ito 2007]; 7.5 (assay at) [Okai 2013]
Temperature optimum in Sphingobium sp.: 30 °C (enzymatic assay) [Ito 2007]; 30 °C (assay at) [Okai 2013]
Crystal structure in Sphingobium sp.: crystal structure determination and analysis, PDB ID 4H77 [Nagata 2015]; purified recombinant wild-type LinBMI, sitting drop vapor diffusion method, mixing of equal volumes of 0.001 ml of the protein solution and reservoir solution, containing 100mM Tris-HCl, pH 8.8-9.0, 200 mM CaCl2, and 17-19% w/v PEG 6000 for untagged enzyme and 100 mM Tris-HCl, pH 8.5, 200 mM MgCl2. and 20% w/v PEG 4000 for His-tagged enzyme, and equilibration against 0.3 ml of reservoir solution at 4°C or 20°C, X-ray diffraction structure determination and analysis, structure modeling [Okai 2013]
Cloning in Sphingobium sp.: using the plasmids pKS13, pUC18, pUC19 and pAQNM, the plasmid pAQNM is used for expression of the protein in Escherichia coli BL21 cells [Ito 2007]; phylogenetic analysis and tree [Nagata 2015]; gene linB, DNA and amino acid sequence determination and analysis, genotyping and sequence comparisons, recombinant expression of His-tagged wild-type and mutant enzymes in Escherichia coli strain BL21(DE3) [Okai 2013]
Purification in Sphingobium sp.: using TALON metal affinity resin [Ito 2007]; recombinant His-tagged wild-type and mutant enzymes from Escherichia coli strain BL21(DE3) by metal affinity chromatography [Okai 2013]
Names used in Sphingobium sp.: haloalkane dehalogenase [Ito 2007]; LinB [Ito 2007, Okai 2013]; HLD [Nagata 2015]; LinBMI [Nagata 2015, Okai 2013]

Protein in Caulobacter vibrioides: dhmA (Q9A919) [Carlucci 2016]
Substrates and products in Caulobacter vibrioides: 1,2,3-tribromopropane + H2O -> 2,3-dibromopropanol + bromide [Carlucci 2016]; 1,2,3-tribromopropane + H2O -> 2,3-dibromopropanol + bromide (low activity) [Carlucci 2016]; 1,2-dibromoethane + H2O -> 2-bromoethanol + bromide [Carlucci 2016]; 1,2-dibromopropane + H2O -> 2-bromopropanol + bromide [Carlucci 2016]; 1,2-dibromopropane + H2O -> 2-bromopropanol + bromide (low activity) [Carlucci 2016]; 1,3-dibromopropane + H2O -> 3-bromopropanol + bromide (high activity) [Carlucci 2016]; 1,5-dichloropentane + H2O -> 5-chloropentanol + chloride [Carlucci 2016]; 1,5-dichloropentane + H2O -> 5-chloropentanol + chloride (low activity) [Carlucci 2016]; 1-bromo-3-chloropropane + H2O -> 3-chloropropanol + bromide (high activity) [Carlucci 2016]; 1-bromobutane + H2O -> 1-butanol + bromide (high activity) [Carlucci 2016]; 1-bromohexane + H2O -> 1-hexanol + bromide (highest activity) [Carlucci 2016]; 1-bromohexane + H2O -> 1-hexanol + bromide (the enzyme shows highest activity toward 1-bromohexane) [Carlucci 2016]; 1-chlorohexane + H2O -> 1-hexanol + chloride [Carlucci 2016]; 1-chlorohexane + H2O -> 1-hexanol + chloride (low activity) [Carlucci 2016]; 1-iodobutane + H2O -> 1-butanol + iodide [Carlucci 2016]; 1-iodobutane + H2O -> 1-butanol + iodide (low activity) [Carlucci 2016]; 1-iodopropane + H2O -> 1-propanol + iodide [Carlucci 2016]; 3-bromo-1-propanol + H2O -> ? [Carlucci 2016]; 3-bromo-1-propanol + H2O -> ? + bromide (low activity) [Carlucci 2016]; no activity with 1-chlorobutane, 1,2-dichloroethane and 1,2-dichloropropane [Carlucci 2016]; the enzyme shows high activity with both long brominated and chlorinated alkanes. No activity with: 1-chlorobutane, 1,2-dichloroethane, 1,2-dichloropropane [Carlucci 2016]
KM in Caulobacter vibrioides: 1.1 mM for 1-bromohexane (pH 8.2, 25°C) [Carlucci 2016]; 1.1 mM for 1-bromohexane (at pH 8.2 and 25°C) [Carlucci 2016]; 1.2 mM for 1-Chlorohexane (pH 8.2, 25°C) [Carlucci 2016]; 1.2 mM for 1,5-Dichloropentane (pH 8.2, 25°C) [Carlucci 2016]; 1.2 mM for 1-Chlorohexane (at pH 8.2 and 25°C) [Carlucci 2016]; 1.2 mM for 1,5-Dichloropentane (at pH 8.2 and 25°C) [Carlucci 2016]; 6.6 mM for 1-bromobutane (pH 8.2, 25°C) [Carlucci 2016]; 6.6 mM for 1-bromobutane (at pH 8.2 and 25°C) [Carlucci 2016]; 7.2 mM for 1,3-dibromopropane (pH 8.2, 25°C) [Carlucci 2016]; 7.2 mM for 1,3-dibromopropane (at pH 8.2 and 25°C) [Carlucci 2016]
kcat in Caulobacter vibrioides: 3.1 s-1 for 1-Chlorohexane (pH 8.2, 25°C) [Carlucci 2016]; 3.1 s-1 for 1-Chlorohexane (at pH 8.2 and 25°C) [Carlucci 2016]; 5 s-1 for 1,5-Dichloropentane (pH 8.2, 25°C) [Carlucci 2016]; 5 s-1 for 1,5-Dichloropentane (at pH 8.2 and 25°C) [Carlucci 2016]; 13 s-1 for 1-bromobutane (pH 8.2, 25°C) [Carlucci 2016]; 13 s-1 for 1-bromobutane (at pH 8.2 and 25°C) [Carlucci 2016]; 23.6 s-1 for 1-bromohexane (pH 8.2, 25°C) [Carlucci 2016]; 23.6 s-1 for 1-bromohexane (at pH 8.2 and 25°C) [Carlucci 2016]; 29 s-1 for 1,3-dibromopropane (pH 8.2, 25°C) [Carlucci 2016]; 29 s-1 for 1,3-dibromopropane (at pH 8.2 and 25°C) [Carlucci 2016]
kcat/KM in Caulobacter vibrioides: 2 mM-1 s-1 for 1-bromobutane (pH 8.2, 25°C) [Carlucci 2016]; 2 mM-1 s-1 for 1-bromobutane (at pH 8.2 and 25°C) [Carlucci 2016]; 2.6 mM-1 s-1 for 1-Chlorohexane (pH 8.2, 25°C) [Carlucci 2016]; 2.6 mM-1 s-1 for 1-Chlorohexane (at pH 8.2 and 25°C) [Carlucci 2016]; 4 mM-1 s-1 for 1,3-dibromopropane (pH 8.2, 25°C) [Carlucci 2016]; 4 mM-1 s-1 for 1,3-dibromopropane (at pH 8.2 and 25°C) [Carlucci 2016]; 4.2 mM-1 s-1 for 1,5-Dichloropentane (pH 8.2, 25°C) [Carlucci 2016]; 4.2 mM-1 s-1 for 1,5-Dichloropentane (at pH 8.2 and 25°C) [Carlucci 2016]; 21 mM-1 s-1 for 1-bromohexane (pH 8.2, 25°C) [Carlucci 2016]; 21 mM-1 s-1 for 1-bromohexane (at pH 8.2 and 25°C) [Carlucci 2016]
pH optimum in Caulobacter vibrioides: 8.2 (assay at) [Carlucci 2016]
Temperature optimum in Caulobacter vibrioides: 25 °C (assay at) [Carlucci 2016]
Crystal structure in Caulobacter vibrioides: sitting drop vapor diffusion method, 1.5 A resolution [Carlucci 2016]; sitting drop vapor diffusion method, using 0.005 M cobalt chloride, 0.005 M magnesium chloride, 0.005 M cadmium chloride, 0.005 M nickel chloride, 0.1M HEPES-NaOH, pH 7.5, 12% (w/v) PEG 3350 [Carlucci 2016]
Cloning in Caulobacter vibrioides: expressed in Escherichia coli BL21(DE3) cells [Carlucci 2016]; expression in Escherichia coli [Carlucci 2016]
Purification in Caulobacter vibrioides: Ni-NTA-Sepharose column chromatography [Carlucci 2016]
Names used in Caulobacter vibrioides: DccA [Carlucci 2016]; HLD-I [Carlucci 2016]

Protein in Rhodococcus erythropolis: Y2 [Sallis 1990]; CP9; Y2 [Damborsky 1997]; studied in [Newman 1999, Schindler 1999, Erable 2005a]; strains Y2, m15-3, HA1, GJ70, NCIMB13064, and TB2, enzyme DhaA [Bohac 2002]; induction by growth in minimal salt medium and by addition of up to 0.05% 1-chlorobutane to medium; lyophilized cells [Erable 2004]; lyophilized cells [Erable 2005b]
Reaction and mechanism in Rhodococcus erythropolis: 1-haloalkane + H2O = a primary alcohol + halide (distinction of 3 different substrate classes for haloalkane dehalogenases after profound statistical reaction rate analysis) [Damborsky 1997]; 1-haloalkane + H2O = a primary alcohol + halide (3 features are important for catalytic performance: i. a catalytic triad, ii. anoxyanion hole, and iii. the halide-stabilizing residues, which are not conserved among different haloalkane dehalogenases, active site structure, Asn41 is involved, SN2 reaction mechanism, modeling, overview) [Bohac 2002]; 1-haloalkane + H2O = a primary alcohol + halide (activation energy of reaction 59.5 kJ/mol) [Erable 2005b]
Natural substrates and products in Rhodococcus erythropolis: secondary haloalkanes + H2O -> ? [Schindler 1999]
Substrates and products in Rhodococcus erythropolis: 1-chlorobutane + H2O -> butanol + chloride [Sallis 1990, Damborsky 1997, Schindler 1999, Erable 2004]; haloalkane + H2O -> alcohol + halide (overview) [Sallis 1990]; haloalkane + H2O -> alcohol + halide (broad specificity) [Sallis 1990]; haloalkane + H2O -> alcohol + halide (highest activity towards alpha,omega disubstituted chloro-C2-C6 and bromo-C2-C6 alkanes and 4-chlorobutanol) [Sallis 1990]; haloalkane + H2O -> alcohol + halide [Damborsky 1997, Newman 1999, Schindler 1999]; 1,3-dibromo-2-propanol + H2O -> 3-bromo-1,2-propandiol [Schindler 1999]; 2-bromoethanol + H2O -> ethanol + bromide [Schindler 1999]; 1-chlorobutane + H2O -> n-butanol + chloride [Bohac 2002]; 1-haloalkane + H2O -> primary alcohol + halide [Bohac 2002]; 1-bromobutane + H2O -> butanol + bromide (reaction in aqueous phase, 98% of the activity with 1-chlorobutane, reaction in gaseous phase, 98% of the activity with 1-chlorobutane) [Erable 2004]; 1-bromohexane + H2O -> hexanol + bromide (reaction in aqueous phase, 87% of the activity with 1-chlorobutane, reaction in gaseous phase, 301% of the activity with 1-chlorobutane) [Erable 2004]; 1-chlorohexane + H2O -> hexanol + chloride (reaction in aqueous phase, 100% of the activity with 1-chlorobutane, reaction in gaseous phase, 194% of the activity with 1-chlorobutane) [Erable 2004]; 1-chloropentane + H2O -> pentanol + chloride (reaction in aqueous phase, 101% of the activity with 1-chlorobutane, reaction in gaseous phase, 186% of the activity with 1-chlorobutane) [Erable 2004]; no substrate: 1-chlorodecane, 2-chlorobutane [Erable 2004]; 1-chlorobutane + H2O <=> butanol + chloride [Erable 2005a, Erable 2005b]
Inhibitors (-) in Rhodococcus erythropolis: CaCl2 [Sallis 1990]; CuSO4 [Sallis 1990]; Dibromomethane [Sallis 1990]; Dichloromethane [Sallis 1990]; FeSO4 [Sallis 1990]; HgCl2 [Sallis 1990]; NEM [Sallis 1990]; NiSO4 [Sallis 1990]; ZnSO4 [Sallis 1990]
KM in Rhodococcus erythropolis: 0.26 mM for 1-Chlorobutane [Sallis 1990]; 0.04 mM for 1-Chlorobutane (30°C, whole cells) [Erable 2005a]; 0.011 mM for 1-Chlorobutane (lyophilized cells in soli-gas biofilter) [Erable 2005b]
Specific activity in Rhodococcus erythropolis: broad statistical overview over reaction rates of several substrates [Damborsky 1997]; 2.4 µmol/min/mg (30°C, whole cells) [Erable 2005a]
Variants in Rhodococcus erythropolis: W118F (mutant with increased KM and decreased kcat for primary, secondary and cyclic alkylhalide substrates) [Newman 1999]
Subunits in Rhodococcus erythropolis: monomer (1 * 34000, SDS-PAGE) [Sallis 1990]; primary halide-stabilizing residues are Asn38 and Trp109, secondary halide-stabilizing residues are Trp207, Pro208, and Ile211 [Bohac 2002]
Molecular weight in Rhodococcus erythropolis: 34000 Da (gel filtration) [Sallis 1990]
pH optimum in Rhodococcus erythropolis: 9.2 [Sallis 1990]; 8.5 [Erable 2004]
pH range in Rhodococcus erythropolis: 7.5-11 (more than 50% of maximal activity at pH 7.5 and 11.0) [Sallis 1990]; 9 (hydrolysis of haloalkanes both in solid-gas biofilter and in the aqueous phase) [Erable 2004]
Temperature optimum in Rhodococcus erythropolis: 40 °C (assay at) [Erable 2004]; 40 °C (assay at, compromise between stability and activity) [Erable 2005b]
Crystal structure in Rhodococcus erythropolis: cocrystallization with sodium iodide, structure at pH 5.5, pH 7.0 and with bound iodide, alpha/beta hydrolase structure [Newman 1999]
Purification in Rhodococcus erythropolis: strain Y2 [Sallis 1990]
Application in Rhodococcus erythropolis: agriculture (biocatalyzation and bioremediation of haloalkanes) [Newman 1999]; biotechnology (haloalkane hydrolysis by lyophilized cells in solid/gas biofilter and in the aqueous phase. Comparison of substrates) [Erable 2004]; biotechnology (hydrolysis of haloalkanes by lyophilized cells in solid-gas biofilter and aqueous phase. For both systems, pH 9.0 and 40°C are the best conditions. In the aqueous phase, cells are less sensitive to variation in pH -value than in gas phase) [Erable 2004]; biotechnology (hydrolytic dehalogenation of 1-chlorobutane in a non-conventional gas phase system under a controlled water thermodynamic activity and in aqueous phase. Comparison of Rhodococcus erythropolis and Xanthobacter autotrophicus) [Erable 2005a]; biotechnology (hydrolysis of haloalkanes by lyophilized cells in solid-gas biofilter, analysis of reaction with 1-chlorobutane. Activity and stability of cells depends on the quantitiy of HCl produced. Triethylamine is used as a volatile buffer that controls the local pH-value and the dehalogenization state of enzyme. Cells broken by lysozyme are more stable than intact cells. Initial reaction rate of 4.5 micromol per min and mg of cell is observed) [Erable 2005b]
Names used in Rhodococcus erythropolis: DhaA [Bohac 2002]

References:
[Yokota 1987] Yokota, T.; Omori, T.; Kodama, T. Purification and properties of haloalkane dehalogenase from Corynebacterium sp. strain m15-3 (1987), J. Bacteriol., 169, 4049-4054.
[Sallis 1990] Sallis, P.J.; Armfield, S.J.; Bull, A.T.; Hardman, D.J. Isolation and characterization of a haloalkane halidohydrolase from Rhodococcus erythropolis Y2 (1990), J. Gen. Microbiol., 136, 115-120.
[Damborsky 1997] Damborsky, J.; Nyandoroh, M.G.; Nemec, M.; Holoubek, I.; Bull, A.T.; Hardman, D.J. Some biochemical properties and the classification of a range of bacterial haloalkane dehalogenases (1997), Biotechnol. Appl. Biochem., 26, 19-25.
[Newman 1999] Newman, J.; Peat, T.S.; Richard, R.; Kan, L.; Swanson, P.E.; Affholter, J.A.; Holmes, I.H.; Schindler, J.F.; Unkefer, C.J.; Terwillinger, T.C. Haloalkane dehalogenases: structure of a Rhodoccocus enzyme (1999), Biochemistry, 38, 16105-16114.
[Schindler 1999] Schindler, J.F.; Naranjo, P.A.; Honaberger, D.A.; Chang, C.H.; Brainard, J.R.; Vanderberg, L.A.; Unkefer, C.J. Haloalkane dehalogenases: steady-state kinetics and halide inhibition (1999), Biochemistry, 38, 5772-5778.
[Bohac 2002] Bohac, M.; Nagata, Y.; Prokop, M.; Monincova, M.; Tsuda, M.; Koca, J.; Damborsky, J. Halide-stabilizing residues of haloalkane dehalogenases studied by quantum mechanic calculations and site-directed mutagenesis (2002), Biochemistry, 41, 14272-14280.
[Erable 2004] Erable, B.; Goubet, I.; Lamare, S.; Legoy, M.D.; Maugard, T. Haloalkane hydrolysis by Rhodococcus erythropolis cells: comparison of conventional aqueous phase dehalogenation and nonconventional gas phase dehalogenation (2004), Biotechnol. Bioeng., 86, 47-54.
[Erable 2005a] Erable, B.; Goubet, I.; Lamare, S.; Seltana, A.; Legoy, M.D.; Maugard, T. Nonconventional hydrolytic dehalogenation of 1-chlorobutane by dehydrated bacteria in a continuous solid-gas biofilter (2005), Biotechnol. Bioeng., 91, 304-313.
[Olaniran 2004] Olaniran, A.O.; Pillay, D.; Pillay, B. Haloalkane and haloacid dehalogenase from aerobic bacterial isolates indigenous to contaminated sites in Africa demonstrate diverse substrate specificities (2004), Chemosphere, 55, 27-33.
[Erable 2005b] Erable, B.; Maugard, T.; Goubet, I.; Lamare, S.; Legoy, M.D. Biotransformation of halogenated compounds by lyophilized cells of Rhodococcus erythropolis in a continuous solid-gas biofilter (2005), Process Biochem., 40, 45-51.
[Ito 2007] Ito, M.; Prokop, Z.; Klvana, M.; Otsubo, Y.; Tsuda, M.; Damborsky, J.; Nagata, Y. Degradation of beta-hexachlorocyclohexane by haloalkane dehalogenase LinB from gamma-hexachlorocyclohexane-utilizing bacterium Sphingobium sp. MI1205 (2007), Arch. Microbiol., 188, 313-325.
[Nagata 2015] Nagata, Y.; Ohtsubo, Y.; Tsuda, M. Properties and biotechnological applications of natural and engineered haloalkane dehalogenases (2015), Appl. Microbiol. Biotechnol., 99, 9865-9881.
[Okai 2013] Okai, M.; Ohtsuka, J.; Imai, L.F.; Mase, T.; Moriuchi, R.; Tsuda, M.; Nagata, K.; Nagata, Y.; Tanokura, M. Crystal structure and site-directed mutagenesis analyses of haloalkane dehalogenase LinB from Sphingobium sp. strain MI1205 (2013), J. Bacteriol., 195, 2642-2651.
[Kotik 2017] Kotik, M.; Vanacek, P.; Kunka, A.; Prokop, Z.; Damborsky, J. Metagenome-derived haloalkane dehalogenases with novel catalytic properties (2017), Appl. Microbiol. Biotechnol., 101, 6385-6397 .
[Carlucci 2016] Carlucci, L.; Zhou, E.; Malashkevich, V.N.; Almo, S.C.; Mundorff, E.C. Biochemical characterization of two haloalkane dehalogenases DccA from Caulobacter crescentus and DsaA from Saccharomonospora azurea (2016), Protein Sci., 25, 877-886 .